# BNIP1
Organism: Homo sapiens

Complexes listed under this subunit:
1. Dsl1p complex: BNIP1, RINT1, NELFCD, USE1, STX18 [Compleat; PMID 15958492]